UPF1: innate immunity interactions
Curated in InnateDB. Organism: Homo sapiens.

BMI1 interacts with UPF1 (physical association). coimmunoprecipitation, epithelial cell, prostate gland, PMID 24457600; affinity chromatography technology, PMID 24457600
Complex of 3 interactors (physical association). anti bait coimmunoprecipitation, epithelial cell, cervical cancer cell line, PMID 19417104
Complex of 4 interactors (physical association). anti bait coimmunoprecipitation, epithelial cell, cervical cancer cell line, PMID 19417104
Complex of 5 interactors (physical association). anti bait coimmunoprecipitation, epithelial cell, cervical cancer cell line, PMID 19417104
Complex of 9 interactors (physical association). anti bait coimmunoprecipitation, epithelial cell, cervical cancer cell line, PMID 19417104
EZH2 interacts with UPF1 (physical association). anti bait coimmunoprecipitation, epithelial cell, prostate gland, PMID 24457600; affinity chromatography technology, PMID 24457600
RNF2 interacts with UPF1 (physical association). anti bait coimmunoprecipitation, epithelial cell, prostate gland, PMID 24457600; affinity chromatography technology, PMID 24457600
SUZ12 interacts with UPF1 (physical association). anti bait coimmunoprecipitation, epithelial cell, prostate gland, PMID 24457600; affinity chromatography technology, PMID 24457600
Ubiquitination reaction involving UPF1 and UBB (ubiquitination reaction). ubiquitinase assay, T cell, T-lymphocyte cell line, PMID 24816145
ZC3H3 interacts with UPF1 (physical association). anti bait coimmunoprecipitation, epithelial cell, embryonic kidney cell line, PMID 26186194